Receptor: Tas2r130
Organism: Mus musculus

Ligands in cell-cell communication lists:
1. Agt (Angiotensinogen): listed by NicheNet v1; predicted
2. Apln (Apelin): listed by NicheNet v1; predicted
3. Ccl19 (C-C motif chemokine 19): listed by NicheNet v1; predicted
4. Ccl20 (C-C motif chemokine 20): listed by NicheNet v1; predicted
5. Ccl21a (C-C motif chemokine 21a): listed by NicheNet v1; predicted
6. Ccl25 (C-C motif chemokine 25): listed by NicheNet v1; predicted
7. Ccl28 (C-C motif chemokine 28): listed by NicheNet v1; predicted
8. Ccl5 (C-C motif chemokine 5): listed by NicheNet v1; predicted
9. Cort (Cortistatin): listed by NicheNet v1; predicted
10. Cxcl1 (Growth-regulated alpha protein): listed by NicheNet v1; predicted
11. Cxcl10 (C-X-C motif chemokine 10): listed by NicheNet v1; predicted
12. Cxcl11 (C-X-C motif chemokine 11): listed by NicheNet v1; predicted
13. Cxcl12 (Stromal cell-derived factor 1): listed by NicheNet v1; predicted
14. Cxcl13 (C-X-C motif chemokine 13): listed by NicheNet v1; predicted
15. Cxcl16 (C-X-C motif chemokine 16): listed by NicheNet v1; predicted
16. Cxcl2 (C-X-C motif chemokine 2): listed by NicheNet v1; predicted
17. Cxcl5 (C-X-C motif chemokine 5): listed by NicheNet v1; predicted
18. Cxcl9 (C-X-C motif chemokine 9): listed by NicheNet v1; predicted
19. Gal (Galanin peptides): listed by NicheNet v1; predicted
20. Gm13306: listed by NicheNet v1; predicted
21. Hc: listed by NicheNet v1; predicted
22. Insl5 (Insulin-like peptide INSL5): listed by NicheNet v1; predicted
23. Npy (Pro-neuropeptide Y): listed by NicheNet v1; predicted
24. Pdyn (Proenkephalin-B): listed by NicheNet v1; predicted
25. Penk (Proenkephalin-A): listed by NicheNet v1; predicted
26. Pf4 (Platelet factor 4): listed by NicheNet v1; predicted
27. Pmch (Pro-MCH): listed by NicheNet v1; predicted
28. Pnoc (Prepronociceptin): listed by NicheNet v1; predicted
29. Pomc (Pro-opiomelanocortin): listed by NicheNet v1; predicted
30. Ppbp: listed by NicheNet v1; predicted
31. Ppy (Pancreatic polypeptide prohormone): listed by NicheNet v1; predicted
32. Pyy (Peptide YY): listed by NicheNet v1; predicted
33. Rln3 (Relaxin-3): listed by NicheNet v1; predicted
34. Saa1 (Serum amyloid A-1 protein): listed by NicheNet v1; predicted
35. Sst (Somatostatin): listed by NicheNet v1; predicted